Gluconeogenesis in Escherichia coli (strain SMS-3-5 / SECEC)

Class: Carbohydrate biosynthesis

Member: Fructose-1,6-bisphosphatase class 1, gene fbp (EcSMS35_4709), UniProt B1LRB5, EC 3.1.3.11
  beta-D-fructose 1,6-bisphosphate + H2O = beta-D-fructose 6-phosphate + phosphate [RHEA:11064]
  Cofactors: Mg(2+)
  Location: Cytoplasm
  Evidence for the pathway: by sequence model
Member: Phosphoenolpyruvate carboxykinase (ATP), gene pckA (EcSMS35_3682), UniProt B1LHK1, EC 4.1.1.49
  oxaloacetate + ATP = phosphoenolpyruvate + ADP + CO2 [RHEA:18617]
  Cofactors: Mn(2+)
  Location: Cytoplasm
  Evidence for the pathway: by sequence model
Member: Glucose-6-phosphate isomerase, gene pgi (EcSMS35_4486), UniProt B1LPI9, EC 5.3.1.9
  alpha-D-glucose 6-phosphate = beta-D-fructose 6-phosphate [RHEA:11816]
  Location: Cytoplasm
  Function: Catalyzes the reversible isomerization of glucose-6-phosphate to fructose-6-phosphate.
  Evidence for the pathway: by sequence model
Member: Triosephosphate isomerase, gene tpiA (EcSMS35_4359), UniProt B1LNM2, EC 5.3.1.1
  D-glyceraldehyde 3-phosphate = dihydroxyacetone phosphate [RHEA:18585]
  Location: Cytoplasm
  Evidence for the pathway: by sequence model
